(+)-2-carene (cpd24547) in ModelSEED biochemistry

formula C10H16, charge 0, mass 136.0; SMILES CC1=C[C@H]2[C@@H](CC1)C2(C)C; InChIKey IBVJWOMJGCHRRW-BDAKNGLRSA-N

Synonyms: (+)-delta2-carene; 3,7,7-trimethyl bicyclohept-2-ene

MetaCyc CPD-4901

Formed in:
- Neryl diphosphate => PPi + (+)-2-carene (rxn21605)
- Geranyldiphosphate => PPi + (+)-2-carene (rxn24053, EC 4.2.3.-)